RHEA:14837: glyoxylate oxidase

Enzyme classification: EC 1.2.3.5, glyoxylate oxidase
Equation: glyoxylate + O2 + H2O = oxalate + H2O2 + H(+)
Left side:
- glyoxylate: CHEBI:36655; formula C2HO3, charge -1; SMILES O=CC(=O)[O-]
- O2 [dioxygen]: CHEBI:15379; formula O2, charge 0; SMILES O=O
- H2O [water]: CHEBI:15377; formula H2O, charge 0; SMILES O
Right side:
- oxalate [oxalate(2−)]: CHEBI:30623; formula C2O4, charge -2; SMILES O=C([O-])C(=O)[O-]
- H2O2 [hydrogen peroxide]: CHEBI:16240; formula H2O2, charge 0; SMILES OO
- H(+) [hydron]: CHEBI:15378; formula H, charge 1; SMILES [H+]
Reaction SMILES (left to right): [H]C(=O)C(=O)[O-].O=O.[H]O[H]>>O=C([O-])C(=O)[O-].[H]OO[H].[H+]
Status: approved, chemically balanced.
Gene Ontology function: GO:0047969 glyoxylate oxidase activity
Cross-references: MetaCyc GLYOXYLATE-OXIDASE-RXN; Reactome R-HSA-389862.5; KEGG R00466
Comment: Published in: Kasai, T., Suzuki, I. and Asai, T. [Glyoxylic oxidase system in Acetobacter.] Koso Kagaku Shimpojiumu 17 (1962) 77–81. (in Japanese)

Enzymes curated in Swiss-Prot (4 proteins, 4 organisms):
- Nostoc sp. (strain PCC 7120 / SAG 25.82 / UTEX 2576): lox, L-lactate oxidase (Q8Z0C8; physiological direction left-to-right; experimental; PMID:21828292)
- Homo sapiens (Human): HAO1, 2-Hydroxyacid oxidase 1 (Q9UJM8; physiological direction left-to-right; curator inference; PMID:10777549, PMID:17669354, PMID:18215067)
- Mus musculus (Mouse): Hao1, 2-Hydroxyacid oxidase 1 (Q9WU19; physiological direction left-to-right; by similarity)
- Rattus norvegicus (Rat): Hao1, 2-Hydroxyacid oxidase 1 (B0BNF9; physiological direction left-to-right; by similarity)

Literature: PMID:10777549, PMID:17669354, PMID:18215067
